Ortholog: transcription factor MYB75
KEGG ortholog K16166
Symbol: PAP1, MYB75

[Pathways]
Circadian rhythm - plant (map04712)

[Functional classification]
KEGG Orthology (KO) > Brite Hierarchies > Protein families: genetic information processing > Transcription factors
Transcription factors > Eukaryotic type > Helix-turn-helix > Tryptophan clusters Myb, Myb-factors

[Genes in model organisms]
Arabidopsis thaliana (thale cress): PAP1

[References]
Borevitz JO et al. Activation tagging identifies a conserved MYB regulator of phenylpropanoid biosynthesis. Plant Cell 12:2383-2394 (2000) doi:10.1105/tpc.12.12.2383
Tohge T et al. Functional genomics by integrated analysis of metabolome and transcriptome of Arabidopsis plants over-expressing an MYB transcription factor. Plant J 42:218-35 (2005) doi:10.1111/j.1365-313X.2005.02371.x
Zhang F et al. A network of redundant bHLH proteins functions in all TTG1-dependent pathways of Arabidopsis. Development 130:4859-69 (2003) doi:10.1242/dev.00681
